SynGO synapse annotation of Grm4
Organism: Mus musculus
Type: Gene Ontology causal activity model
Rationale: In the previous CC annotation for mGluR4 (ID 1579) it is described that mGluR4 is highly enriched at active zones (AZs) of membranes from different neuronal layers, but in this new annotation, we provide new data on spatial arrangement and stoichiometry of mGluR4 within these AZs. In Fig 1B-D, by direct stochastic optical reconstruction microscopy (dSTORM) we can observe a significant number of mGluR4 localizations within parallel fibers active zones (AZs). Previous to this experiment, stainings with a specific mGluR4 antibody (tested in mGluR4 knockout mice in another publication) and bassoon (scaffold protein useful to mark AZs) were carried out. In Fig 2, using dSTORM and Density-based spatial clustering of applications with noise (DBSCAN), it is determined that mGluR4 is organized in small nanoclusters within AZs with a higher density or concentration inside than outside AZs. Moreover, In Fig S2 B-D, it is shown that mGluR4 follows a quite homogenous distribution within the AZs. In Fig 3 C-D, we can find that mGluR4s mainly present 2 subunits, it means they appear like a dimer the most of the times. In this case, they used a different model for the experiments, Chinese hamster ovary (CHO) cells transfected with SNAP-tagged mGluR4s and then labeled with Alexa Fluor 647 to be imaged by total internal reflection fluorescence (TIRF) microscopy (Fig 3 A-B). Lastly, this paper establishes that we can approximately find 35 mGluR4 subunits per AZ (data are shown in Figs S4 and S5). In this case, they use the previous named CHO cells and limiting and saturating of mGluR4 primary antibody, and dSTORM imaging to estimate the number of localizations per mGluR4 nanocluster. Note: In Fig 6, we can observe an illustrative scheme of mGluR4 nanoscale spatial organization within the actives zones of parallel fibers.. Experimental description: Wild-type adult FVB mice were used for the preparation of the mouse cerebellar slices.
Gene products: Grm4

Annotated activities:
1. activity of Grm4 [cell-based assay, immunodetection assay, super-resolution microscopy: PMID 32494600]
   occurs in: presynaptic active zone membrane (part of glutamatergic synapse (part of cerebellum)) [PMID 32494600]
2. activity of Grm4 [cell-based assay, immunodetection assay, super-resolution microscopy: PMID 32494600]
   occurs in: presynaptic active zone membrane (part of cerebellar granule cell to Purkinje cell synapse) [PMID 32494600]